Human-GEM: Vitamin C metabolism
Organism: Homo sapiens
2 reactions and 3 genes.

1. D-Glucuronolactone:NAD+ Oxidoreductase, Mitochondrial (MAR01372), EC 1.2.1.3
   D-glucurono-6,3-lactone + 2 H2O + NAD+ → D-glucarate + 3 H+ + NADH  (mitochondria)
   Genes: ALDH2 or ALDH1B1 or ALDH4A1
   Evidence: PMID 3779687
   Rhea 30883; KEGG R02957; MetaNetX MNXR145020

2. prostaglandin-F synthase (monodehydroascorbate) (MAR03265), EC 1.1.1.188
   monodehydroascorbate → dehydroascorbic acid + H+  (cytosol)
   Evidence: PMID 11160563